Pathway: L-methionine biosynthesis via salvage pathway
Organism: Salmo salar (Atlantic salmon)

Class: Amino-acid biosynthesis

Sub-pathway: L-methionine from S-methyl-5-thio-alpha-D-ribose 1-phosphate
Step 2 of 6: Methylthioribulose-1-phosphate dehydratase, gene apip, UniProt B5X277, EC 4.2.1.109
  5-(methylsulfanyl)-D-ribulose 1-phosphate = 5-methylsulfanyl-2,3-dioxopentyl phosphate + H2O [RHEA:15549]
  Cofactors: Zn(2+)
  Location: Cytoplasm
  Evidence for the pathway: by sequence model
Step 3 of 6: Enolase-phosphatase E1, gene enoph1, UniProt B5X2D1, EC 3.1.3.77
  5-methylsulfanyl-2,3-dioxopentyl phosphate + H2O = 1,2-dihydroxy-5-(methylsulfanyl)pent-1-en-3-one + phosphate [RHEA:21700]
  Cofactors: Mg(2+)
  Location: Cytoplasm. Nucleus
  Evidence for the pathway: by sequence model
Step 4 of 6: Enolase-phosphatase E1, gene enoph1, UniProt B5X2D1, EC 3.1.3.77
  5-methylsulfanyl-2,3-dioxopentyl phosphate + H2O = 1,2-dihydroxy-5-(methylsulfanyl)pent-1-en-3-one + phosphate [RHEA:21700]
  Cofactors: Mg(2+)
  Location: Cytoplasm. Nucleus
  Evidence for the pathway: by sequence model
